Organism: Mus musculus

Ligands in cell-cell communication lists:
1. L-Glutamine: listed by MEBOCOST; metabolite transporter; PMID 26724577

Receptor: Slc38a1
Protein name: Sodium-coupled neutral amino acid symporter 1